One subsystem of Zymomonas mobilis ZM4 (BioModels BIOMD0000001088), a genome-scale metabolic model of Zymomonas mobilis: 1 reaction and 1 gene.
The model assigns no subsystems; reactions are grouped by the KEGG pathway of their KEGG reaction, so a group may be only a fragment of its pathway.

1. biotin synthetase, EC 2.8.1.6
   S-Adenosyl-L-methionine; S-Adenosylmethionine; AdoMet; SAM + Dethiobiotin; Desthiobiotin + Sulfur donor; S-donor -> L-Methionine; Methionine; L-2-Amino-4methylthiobutyric acid + H+;Hydron + Biotin + 5'-Deoxyadenosine  (cytoplasm)
   Genes: Q5NRD6

Subsystem: Biotin metabolism